Protein: Pdk1 (pyruvate dehydrogenase kinase, isoenzyme 1)
Species: Mus musculus
Database: PhosphoSitePlus regulatory sites
Protein type: EC 2.7.11.2; KINASE; Kinase, protein; Mitochondrial; Protein kinase, Ser/Thr (non-receptor); Protein kinase, atypical
UniProt: Q8BFP9

Modified sites with a known effect (3):
- Y136 phosphorylation: AEDAKTIyEFTDTVI | domain BCDHK_Adom3 | function: molecular association, regulation | process: cell growth, induced | protein binding: DLAT (induced) | note: Y to F mutants show decreased proliferation under hypoxia and increased oxidative phosphorylation. | PMID 22195962
- Y241 phosphorylation: ARRLCDLyYVNSPEL | process: cell growth, induced | note: Y to F mutants show decreased proliferation under hypoxia and increased oxidative phosphorylation. | PMID 22195962
- Y242 phosphorylation: RRLCDLYyVNSPELE | process: cell growth, induced | note: Y to F mutants show decreased proliferation under hypoxia and increased oxidative phosphorylation. | PMID 22195962
